Curated chemical-gene interactions, Comparative Toxicogenomics Database
Organism: Rattus norvegicus

The compound results in increased expression of mRNA:
- Ar, Cyp11a1, Cyp17a1, Fshr, Hsd17b3, Hsd3b2, Star (PMID 26935153)

The compound results in decreased expression of protein:
- Bax (PMID 26935153)

The compound results in increased expression of protein:
- Cat (PMID 26935153)

Interactions in context:
- the compound inhibits the reaction [Arsenic results in increased expression of ACTA2 mRNA] (PMID 24348802)
- the compound inhibits the reaction [[Cadmium Chloride results in increased abundance of Cadmium] which results in decreased expression of AR mRNA] (PMID 26935153)
- the compound inhibits the reaction [Diethylhexyl Phthalate results in decreased expression of AR mRNA] (PMID 26854921)
- the compound inhibits the reaction [[Cadmium Chloride results in increased abundance of Cadmium] which results in increased expression of BAX protein] (PMID 26935153)
- the compound inhibits the reaction [Diethylhexyl Phthalate results in increased expression of CASP3 protein] (PMID 26854921)
- the compound inhibits the reaction [boldenone undecylenate results in decreased activity of CAT protein] (PMID 30116498)
- the compound inhibits the reaction [[Cadmium Chloride results in increased abundance of Cadmium] which results in decreased expression of CAT protein] (PMID 26935153)
- the compound inhibits the reaction [Diethylhexyl Phthalate results in decreased activity of CAT protein] (PMID 26854921)
- the compound inhibits the reaction [sodium arsenite results in decreased activity of CAT protein] (PMID 21605584)
- the compound inhibits the reaction [Arsenic results in increased expression of CCN2 mRNA] (PMID 24348802)
- the compound inhibits the reaction [Arsenic results in increased expression of CYBB protein] (PMID 24348802)
- the compound inhibits the reaction [boldenone undecylenate results in increased expression of CYBB mRNA] (PMID 30116498)
- the compound inhibits the reaction [sodium arsenite results in increased expression of CYBB protein] (PMID 21605584)
- the compound inhibits the reaction [[Cadmium Chloride results in increased abundance of Cadmium] which results in decreased expression of CYP11A1 mRNA] (PMID 26935153)
- the compound inhibits the reaction [[Cadmium Chloride results in increased abundance of Cadmium] which results in decreased expression of CYP17A1 mRNA] (PMID 26935153)
- the compound inhibits the reaction [Arsenic results in increased expression of FN1 mRNA] (PMID 24348802)
- the compound inhibits the reaction [[Cadmium Chloride results in increased abundance of Cadmium] which results in decreased expression of FSHR mRNA] (PMID 26935153)
- the compound inhibits the reaction [Diethylhexyl Phthalate results in decreased activity of GSR protein] (PMID 26854921)
- the compound inhibits the reaction [sodium arsenite results in decreased activity of GSR protein] (PMID 21605584)
- the compound inhibits the reaction [[Cadmium Chloride results in increased abundance of Cadmium] which results in decreased expression of GSTA4 mRNA] (PMID 26935153)
- the compound inhibits the reaction [[Cadmium Chloride results in increased abundance of Cadmium] which results in decreased expression of HSD17B3 mRNA] (PMID 26935153)
- the compound inhibits the reaction [[Cadmium Chloride results in increased abundance of Cadmium] which results in decreased expression of HSD3B1 mRNA] (PMID 26935153)
- the compound inhibits the reaction [Arsenic results in increased expression of IL1B protein] (PMID 24348802)
- the compound inhibits the reaction [sodium arsenite results in increased expression of IL1B protein] (PMID 21605584)
- the compound inhibits the reaction [Arsenic results in increased expression of IL6 protein] (PMID 24348802)
- the compound inhibits the reaction [sodium arsenite results in increased expression of IL6 protein] (PMID 21605584)
- the compound inhibits the reaction [boldenone undecylenate results in increased expression of MB protein] (PMID 30116498)
- the compound inhibits the reaction [[Cadmium Chloride results in increased abundance of Cadmium] which results in decreased expression of MKI67 protein] (PMID 26935153)
- the compound inhibits the reaction [Arsenic results in increased expression of NCF1 protein] (PMID 24348802)
- the compound inhibits the reaction [sodium arsenite results in increased expression of NCF1 protein] (PMID 21605584)
- the compound inhibits the reaction [Diethylhexyl Phthalate results in increased expression of NOS2 mRNA] (PMID 26854921)
- the compound inhibits the reaction [Arsenic results in increased expression of NOX4 protein] (PMID 24348802)
- the compound inhibits the reaction [boldenone undecylenate results in increased expression of NOX4 mRNA] (PMID 30116498)
- the compound inhibits the reaction [sodium arsenite results in increased expression of NOX4 protein] (PMID 21605584)
- the compound inhibits the reaction [boldenone undecylenate results in increased expression of PCNA protein] (PMID 30116498)
- the compound inhibits the reaction [Arsenic results in increased expression of SMAD2 protein modified form] (PMID 24348802)
- the compound inhibits the reaction [sodium arsenite results in increased phosphorylation of SMAD2 protein] (PMID 21605584)
- the compound inhibits the reaction [Arsenic results in increased expression of SMAD3 protein modified form] (PMID 24348802)
- the compound inhibits the reaction [sodium arsenite results in increased phosphorylation of SMAD3 protein] (PMID 21605584)
- the compound inhibits the reaction [[Cadmium Chloride results in increased abundance of Cadmium] which results in decreased expression of SOD1 mRNA] (PMID 26935153)
- the compound inhibits the reaction [[Cadmium Chloride results in increased abundance of Cadmium] which results in decreased expression of STAR mRNA] (PMID 26935153)
- the compound inhibits the reaction [Arsenic results in increased expression of TGFB1 mRNA] (PMID 24348802)
- the compound inhibits the reaction [Arsenic results in increased expression of TGFB1 protein] (PMID 24348802)
- the compound inhibits the reaction [Arsenic results in increased expression of TNF protein] (PMID 24348802)
- the compound inhibits the reaction [sodium arsenite results in increased expression of TNF protein] (PMID 21605584)

Effects on cell and tissue processes:
- the compound inhibits the reaction [Diethylhexyl Phthalate results in increased cellular response to DNA damage stimulus], in Testis (PMID 26854921)
- the compound inhibits the reaction [boldenone undecylenate results in increased chloride transport], in Serum (PMID 30116498)
- the compound inhibits the reaction [boldenone undecylenate results in increased cholesterol biosynthetic process], in Serum (PMID 30116498)
- the compound inhibits the reaction [boldenone undecylenate results in increased creatine kinase activity], in Serum (PMID 30116498)
- the compound inhibits the reaction [Arsenic results in decreased creatinine metabolic process], in Plasma (PMID 24348802)
- the compound inhibits the reaction [[Arsenic results in decreased creatinine metabolic process] which results in increased abundance of Creatinine], in Plasma (PMID 24348802)
- the compound inhibits the reaction [boldenone undecylenate results in increased feeding behavior] (PMID 30116498)
- the compound inhibits the reaction [boldenone undecylenate results in decreased glutathione biosynthetic process], in Heart (PMID 30116498)
- the compound inhibits the reaction [Diethylhexyl Phthalate results in decreased glutathione biosynthetic process], in Testis (PMID 26854921)
- the compound inhibits the reaction [boldenone undecylenate results in increased hydrogen peroxide biosynthetic process], in Myocardium (PMID 30116498)
- the compound inhibits the reaction [boldenone undecylenate results in increased lactate dehydrogenase activity], in Serum (PMID 30116498)
- the compound inhibits the reaction [boldenone undecylenate results in increased lipid catabolic process], in Heart (PMID 30116498)
- the compound inhibits the reaction [Diethylhexyl Phthalate results in increased lipid catabolic process], in Testis (PMID 26854921)
- the compound inhibits the reaction [Arsenic results in increased lipid oxidation], in Kidney (PMID 24348802)
- the compound inhibits the reaction [[Arsenic results in increased lipid oxidation] which results in increased abundance of Thiobarbituric Acid Reactive Substances], in Kidney (PMID 24348802)
- the compound inhibits the reaction [[[Cadmium Chloride results in increased abundance of Cadmium] which results in increased lipid oxidation] which results in increased abundance of Malondialdehyde], in Serum (PMID 26935153)
- the compound results in increased lipid oxidation, in Serum (PMID 26935153)
- [the compound results in increased lipid oxidation] which results in increased abundance of Malondialdehyde, in Serum (PMID 26935153)
- the compound inhibits the reaction [Arsenic results in decreased positive regulation of multicellular organism growth] (PMID 24348802)
- the compound inhibits the reaction [Arsenic results in increased positive regulation of reactive oxygen species biosynthetic process], in Kidney (PMID 24348802)
- the compound inhibits the reaction [boldenone undecylenate results in increased potassium ion export across plasma membrane], in Serum (PMID 30116498)
- the compound inhibits the reaction [Arsenic results in increased protein oxidation], in Kidney (PMID 24348802)
- the compound inhibits the reaction [boldenone undecylenate results in decreased sodium ion export across plasma membrane], in Serum (PMID 30116498)
- the compound inhibits the reaction [boldenone undecylenate results in decreased superoxide dismutase activity], in Heart (PMID 30116498)
- the compound inhibits the reaction [Diethylhexyl Phthalate results in decreased superoxide dismutase activity], in Testis (PMID 26854921)
- the compound affects testosterone biosynthetic process, in Serum (PMID 26935153)
- [the compound affects testosterone biosynthetic process] which results in increased abundance of Testosterone, in Serum (PMID 26935153)
- the compound inhibits the reaction [[[Cadmium Chloride results in increased abundance of Cadmium] which affects testosterone biosynthetic process] which results in decreased abundance of Testosterone], in Serum (PMID 26935153)
- the compound inhibits the reaction [Arsenic results in decreased urate metabolic process], in Plasma (PMID 24348802)
- the compound inhibits the reaction [[Arsenic results in decreased urate metabolic process] which results in increased abundance of Urea], in Plasma (PMID 24348802)

Compound: Grape Seed Extract (MeSH D056604)
